PKC epsilon
Mus musculus, Phospho.ELM

Substrates and sites (1):
- O70468: S302 DFSSLLKKRDSFRRDSKLEAP; PMID 17503784
